Pathway figure: Analysis of pathways responsible for the expression of TGFB target genes
Paper: RNA Seq profiling reveals a novel expression pattern of TGF-β target genes in human blood eosinophils. Zhong-Jian Shen, et al. Immunol Lett. 2015 Sep;167(1):1-10. PMC6208316, F2
Candidate Homo sapiens genes, from OCR of the figure and alias matching: TNFSF14, VEGFA, IL33R, CD69, CD244, FAS, IL18RAP, LAT2, SMURF2, SMURF1, TRAF6, MYD88, GRB2, KLF6, IRAK2, IRAK1, SMAD2, SMAD3, PLK3, MAPK13, CASP3, ID2, NFKBIE, MYB, IER3, JUN, SMAD7, LYZ
Candidate Mus musculus genes, from OCR of the figure and alias matching: Tnfsf14, Vegfa, Il1rl1, Cd69, Fas, Il18rap, Lat2, Smurf2, Smurf1, ras, Traf6, Myd88, Grb2, Klf6, Fyb1, Irak2, Irak1, Smad2, Smad3, Plk3, Mapk13, Casp3, Id2, Nfkbie, Myb, Ier3, Jun, Smad7

Caption: The annotated interactions and regulatory relationships were generated using IPA’s (Ingenuity Pathway Analysis) connectivity analysis. Hub genes (in white circles) were defined as those regulating or interacting with ≥5 TGF-β targeted transcripts. Representative genes immediately downstream of hub genes are shown (orange, upregulated; green, downregulated).
